KIF23 mutation
KEGG variant 9493v1, Homo sapiens
Type: Loss of function
Gene: KIF23  kinesin-like protein KIF23 isoform 1

Variations
* mutations; OmimVar: 605064

Networks
* Cytoskeleton in neurons (nt06541)

Diseases
* Congenital dyserythropoietic anemia (H00917)

References
* Mendez M et al. Congenital dyserythropoietic anemia types Ib, II, and III: novel variants in the CDIN1 gene and functional study of a novel variant in the KIF23 gene. Ann Hematol 100:353-364 (2021) PMID:33159567
